Pathway figure: How to understand and outwit adaptation
Paper: How to understand and outwit adaptation. Oliver Hoeller, et al. Dev Cell. ;28(6):607-616. PMC4012857, F3
Text mining of the figure suggests these Mus musculus genes: 106821731, ras, Pten

Caption: A.) Similar to bacterial chemotaxis, an adaptation module may be present early in the signaling pathway. Its output may then become transmitted to downstream nodes, relaying activity at each moment in time.B.) Several adaptation modules may exist. Shown is a case where adaptation modules operate in parallel.C.) Adapting nodes are highly interconnected, making it challenging to tease apart the underlying adaptation module(s). The minimum circuits necessary for each individual adapting node are currently unknown. Shown is one example of adapting nodes, along with some of their regulators and linkages. Positive and negative regulators, GTPase Exchange Factors (GEFs) and GTPase activating factors (GAPs) determine the GTP binding state and therefore activities of Ras and Rac. Similarly, PI3kinases and lipid phosphatases like PTEN regulate levels of PIP3 in the membrane. Each of these outputs shows adaptive behavior and can feed both forward and backward in the signaling cascade. An example is shown for the PIP3response in chemoattractant-stimulated Dictyostelium.
